Organism: Methanoregula boonei (strain DSM 21154 / JCM 14090 / 6A8)

Member: 7-cyano-7-deazaguanine synthase, gene queC (Mboo_1097), UniProt A7I7A4, EC 6.3.4.20
  7-carboxy-7-carbaguanine + NH4(+) + 2 ATP => 7-cyano-7-carbaguanine + 2 AMP + 2 diphosphate + 2 H(+) [RHEA:27982]
  7-carboxy-7-carbaguanine + ATP + H(+) => 7-carboxyadenylyl-7-carbaguanine + diphosphate [RHEA:85175]
  7-carboxyadenylyl-7-carbaguanine + NH4(+) => 7-amido-7-carbaguanine + AMP + 2 H(+) [RHEA:85179]
  7-amido-7-carbaguanine + ATP => 7-iminomethyladenylyl-7-carbaguanine + diphosphate [RHEA:85183]
  7-iminomethyladenylyl-7-carbaguanine => 7-cyano-7-carbaguanine + AMP + H(+) [RHEA:85187]
  Cofactors: Zn(2+)
  Function: Catalyzes the ATP-dependent conversion of 7-carboxy-7-deazaguanine (CDG) to 7-cyano-7-deazaguanine (preQ(0)).
  Evidence for the pathway: by sequence model

Pathway: 7-cyano-7-deazaguanine biosynthesis (purine metabolism) in Methanoregula boonei (strain DSM 21154 / JCM 14090 / 6A8).
